Increase, Hyperplasia (glandular epithelial cells of endometrium) leads to Increase, Endometrial adenocarcinomas
Key event relationship 771, AOP-Wiki
Upstream event: Increase, Hyperplasia (glandular epithelial cells of endometrium)
Downstream event: Increase, Endometrial adenocarcinomas

Part of:
- Increased dopaminergic activity leading to endometrial adenocarcinomas (in Wistar rat) (AOP 112)